A compound

[Properties]
  Formula: C21H16O8
  Exact mass: 396.0845
  Mol weight: 396.3469

[Reactions]
  Methyl nogalonate <=> this compound (R06676, EC 5.5.1.23)
  this compound + NADPH + H+ <=> Auramycinone + NADP+ (R06677, EC 1.1.1.362)

[Pathways]
  Biosynthesis of type II polyketide products (map01057)
  Biosynthesis of secondary metabolites (map01110)

This compound is Auraviketone.
KEGG compound C12417

[Cross-references]
  PubChem: 582807
  ChEBI: 31245
  3DMET: B05636
  NIKKAJI: J2.783.342J
